Organism: Listeria monocytogenes serotype 4a (strain HCC23)

Regulator: Arginine repressor, gene argR (LMHCC_1204), UniProt B8DFW1
  Location: Cytoplasm
  Function: Regulates arginine biosynthesis genes.

Sub-pathway: N(2)-acetyl-L-ornithine from L-glutamate
Step 2 of 4: Acetylglutamate kinase, gene argB (LMHCC_0973), UniProt B8DHF2, EC 2.7.2.8
  N-acetyl-L-glutamate + ATP = N-acetyl-L-glutamyl 5-phosphate + ADP [RHEA:14629]
  Location: Cytoplasm
  Function: Catalyzes the ATP-dependent phosphorylation of N-acetyl-L-glutamate.
  Evidence for the pathway: by sequence model
Step 3 of 4: N-acetyl-gamma-glutamyl-phosphate reductase, gene argC (LMHCC_0971), UniProt B8DHF0, EC 1.2.1.38
  N-acetyl-L-glutamate 5-semialdehyde + phosphate + NADP(+) = N-acetyl-L-glutamyl 5-phosphate + NADPH + H(+) [RHEA:21588]
  Location: Cytoplasm
  Function: Catalyzes the NADPH-dependent reduction of N-acetyl-5-glutamyl phosphate to yield N-acetyl-L-glutamate 5-semialdehyde.
  Evidence for the pathway: by sequence model

Sub-pathway: carbamoyl phosphate from bicarbonate
Step 1 of 1: Carbamoyl phosphate synthase large chain, gene carB (LMHCC_0721), UniProt B8DDR7, EC 6.3.4.16, 6.3.5.5
  hydrogencarbonate + L-glutamine + 2 ATP + H2O = carbamoyl phosphate + L-glutamate + 2 ADP + phosphate + 2 H(+) [RHEA:18633]
  hydrogencarbonate + NH4(+) + 2 ATP = carbamoyl phosphate + 2 ADP + phosphate + 2 H(+) [RHEA:18029]
  Cofactors: Mg(2+), Mn(2+)
  Evidence for the pathway: by sequence model

Sub-pathway: L-arginine from L-ornithine and carbamoyl phosphate
Step 2 of 3: Argininosuccinate synthase, gene argG (LMHCC_0459), UniProt B8DH28, EC 6.3.4.5
  L-citrulline + L-aspartate + ATP = 2-(N(omega)-L-arginino)succinate + AMP + diphosphate + H(+) [RHEA:10932]
  Location: Cytoplasm
  Evidence for the pathway: by sequence model
Step 3 of 3: Argininosuccinate lyase, gene argH (LMHCC_0458), UniProt B8DH27, EC 4.3.2.1
  2-(N(omega)-L-arginino)succinate = fumarate + L-arginine [RHEA:24020]
  Location: Cytoplasm
  Evidence for the pathway: by sequence model

Pathway: L-arginine biosynthesis (amino-acid biosynthesis) in Listeria monocytogenes serotype 4a (strain HCC23).
